Glutathione metabolism in Homo sapiens
Subsystem of Recon3D, a genome-scale metabolic model of Homo sapiens, version 3.01. It holds 16 reactions and 25 genes.

- 2 Reduced Glutathione + Hydrogen Peroxide -> 2 H2O + Glutathione Disulfide (Oxidized Glutathione) in the extracellular space. Glutathione Peroxidase, Extracellular (EC 1.11.1.9), encoded by GPX3 or GPX6 or GPX7 or GPX2 or GPX1. PMID 3619451.
- H2O + Reduced Glutathione <-> L-Cysteinylglycine + L-Glutamate in the extracellular space. Gamma-Glutamyltranspeptidase (EC 3.4.11.4), encoded by (GGT5 or GGT1 or GGTLC1 or GGT2P or LOC102724197 or GGT7 or GGT6) or ((GGT5 or GGT1 or GGTLC1 or GGT2P or LOC102724197 or GGT7 or GGT6) and GGTLC2). PMID 1968061, 3511062.
- H2O + L-Cysteinylglycine -> L-Cysteine + Glycine in the extracellular space. Alanyl Aminopeptidase (Cys-Gly) (E) (EC 3.4.11.2), encoded by ANPEP. PMID 6126478. SAB. rat lumen renal proximal tubule preparation cysteinylglycine metabolism measured due to aminopeptidase M (=N); the annotation in BiGG of strong biochemical evidence in a textbook could not be found in the Google Books version search of this book; intensively sought for human metabolism; human metabolism is likely though not proven directly
- 5-L-Glutamyl-L-Alanine [extracellular space] -> L-Alanine [cytosol] + 5-Oxoprolinate [cytosol]. Gamma-Glutamylcyclotransferase (EC 2.3.2.4), encoded by GGCT. PMID 2570694.
- 2 H2O + ATP + 5-Oxoprolinate -> H+ + ADP + Orthophosphate + L-Glutamate in the cytosol. 5-Oxoproline Amidohydrolase (ATP-Hydrolysing) (Ir) (EC 3.5.2.9), encoded by OPLAH. PMID 9751079. AF Added from KEGG
- ATP + L-Glutamate + L-Cysteine -> H+ + ADP + Orthophosphate + Gamma-L-Glutamyl-L-Cysteine in the cytosol. Gamma-Glutamylcysteine Synthetase (EC 6.3.2.2), encoded by GCLC and GCLM.
- ATP + Glycine + Gamma-L-Glutamyl-L-Cysteine -> H+ + ADP + Orthophosphate + Reduced Glutathione in the cytosol. Glutathione Synthetase (EC 6.3.2.3), encoded by GSS.
- Hydrogen Peroxide + 2 Reduced Glutathione -> 2 H2O + Glutathione Disulfide (Oxidized Glutathione) in the cytosol. Glutathione Peroxidase (EC 1.11.1.9), encoded by PRDX2 or PRDX1 or GPX2 or GPX1 or PRDX1 or GPX1 or PRDX1 or PRDX2 or GPX4 or PRDX2. PMID 15802613, 17015272, 17015273.
- NAD+ + 2 Reduced Glutathione <-> H+ + NADH + Glutathione Disulfide (Oxidized Glutathione) in the cytosol. Glutathione:NAD+ Oxidoreductase (EC 1.8.1.7), encoded by GSR. PMID 10781871, 12821209, 237878, 31912, 4380255, 8981046, 9621574. IT - fixed proton
- H2O [cytosol] + ATP [cytosol] + Reduced Glutathione [cytosol] -> H+ [cytosol] + ADP [cytosol] + Orthophosphate [cytosol] + Reduced Glutathione [mitochondrion]. Glutathione Transport into Mitochondria, no gene assigned. TV (8-15-2003) Meister, A, Mitochondrial changes associated with glutathione deficiency, Biochimica et Biophysica Acta 1271 (1995) 35-42. The article reports that this is an active transport but doesn't not specify if it uses atp.
- Hydrogen Peroxide + 2 Reduced Glutathione -> 2 H2O + Glutathione Disulfide (Oxidized Glutathione) in the mitochondrion. Glutathione Peroxidase, Mitochondria (EC 1.11.1.9), encoded by PRDX3 or PRDX3 or GPX4 or GPX1. PMID 12427732. TV (8-15-2003)
- NAD+ + 2 Reduced Glutathione <-> H+ + NADH + Glutathione Disulfide (Oxidized Glutathione) in the mitochondrion. Glutathione:NAD+ Oxidoreductase (EC 1.8.1.7), encoded by GSR. PMID 10781871, 12821209, 237878, 31912, 4380255, 8981046, 9621574.
- L-Alanine [cytosol] + Reduced Glutathione [cytosol] -> L-Cysteinylglycine [extracellular space] + 5-L-Glutamyl-L-Alanine [extracellular space]. G-Glutamyltransferase, Extracellular (EC 2.3.2.2), encoded by GGT3P or GGT1 or GGT1 or GGT1. PMID 15469854. NCD SAB e see Disussion section of PMID 15469854
- H2O + Reduced Glutathione <-> L-Glutamate + L-Cysteinylglycine in the cytosol. Gamma-Glutamyltranspeptidase (EC 3.4.11.4), encoded by (GGT5 or GGT1 or GGTLC1 or GGT2P or LOC102724197 or GGT7 or GGT6) or ((GGT5 or GGT1 or GGTLC1 or GGT2P or LOC102724197 or GGT7 or GGT6) and GGTLC2). PMID 1968061, 3511062.
- H2O + L-Cysteinylglycine -> L-Cysteine + Glycine in the cytosol. Alanyl Aminopeptidase (Cys-Gly) (EC 3.4.11.1), encoded by ANPEP. PMID 12675513. SAB. activity measured in cytosol rat liver; IT IS leucine aminopeptidase (EC3.4.11.1) NOT alanyl aminopeptidase EC3.4.11.2 which shows > 80% of the activity; sequence homology rat-human not yet verified; annotation 'extracellular' under B column ERROR
- Gamma-L-Glutamyl-L-Cysteine -> L-Cysteine + 5-Oxoprolinate in the cytosol. (5-L-Glutamyl)-L-Amino-Acid 5-Glutamyltransferase (Cyclizing) (EC 2.3.2.4), encoded by GGCT. PMID 6137189.